MNXR188387: Melibiose exchange

Reaction: melibiose [side 1] = melibiose [side 2]
Mass and charge balanced. Transport between compartments.
Compounds:
- melibiose (named as in the source reaction)

The same reaction in each source database:
- BiGG EX_melib_e (Melibiose exchange): Melibiose C12H22O11 [model boundary] = Melibiose C12H22O11 [extracellular]
- BiGG MELIB_Et (Melibiose transport (transport mechanism unknown - evidence from biolog data)): Melibiose C12H22O11 [cytosol] = Melibiose C12H22O11 [extracellular]
- BiGG MELIBtex (Melibiose transport via diffusion (extracellular to periplasm)): Melibiose C12H22O11 [periplasm] = Melibiose C12H22O11 [extracellular]
- VMH MELIBtex: Melibiose [extracellular] => Melibiose [periplasm]
